Sphingolipid metabolic pathway
Sphingosine phosphate lyase insufficiency syndrome (SPLIS):a novel inborn error of sphingolipid metabolism. Youn-Jeong Choi, et al. Adv Biol Regul. 2019 Jan;71:128-140. PMC6347531, F2

Enzymes catalyzing the conversion steps are listed numerically. Of note, serine palmitoyltransferase (SPT) catalyzes the condensation reaction between serine and palmitoyl-CoA, the rate limiting induction step in sphingolipid biosynthesis. Sphingosine phosphate lyase (SPL) catalyzes the irreversible cleavage of sphingosine-1-phosphate (S1P), the final and essential step in sphingolipid catabolism.

Automatic matches of the figure's words to Homo sapiens gene names (unchecked): SGPL1, MBTPS1
